The Aegerolysin (Aegerolysin) Family (TC 1.C.119)

Transporter Classification Database family. Class 1: Channels/Pores; subclass 1.C: Pore-Forming Toxins (Proteins and Peptides). Superfamily: Pleurotolysin Superfamily. 6 transport systems.

1.C.119.1.1  Aegerolysin Aa-Pri1 of 145 aas
Example: Aegerolysin of Agrocybe aegerita (Black poplar mushroom) (Agaricus aegerita)
Substrates: molecule
Protein: AA-PRI1 (O42717) - Aegerolysin Aa-Pri1 - Cyclocybe aegerita (Black poplar mushroom) (Agrocybe aegerita) - 1 TMS

1.C.119.1.2  Ostreolysin A6, OlyA6 of 138 aas
Example: Ostreolysin of Pleurotus ostreatus (Oyster mushroom) (White-rot fungus)
Substrates: molecule
Protein: OlyA6 (P83467) - Ostreolysin A6 - Pleurotus ostreatus (Oyster mushroom) (Agaricus ostreatus)
Structures: 6MYI, 6MYJ, 6MYK
PMIDs: 12020804
Pfam: PF06355

1.C.119.1.3  Terrelysin of 141 aas, a virulence factor with hemolytic activity agains sheep erythrocytes (Nayak et al. 2011).
Example: Terrelysin of Aspergillus terreus
Substrates: molecule
Protein: ATEG_03556 (Q0CRX8) - Terrelysin - Aspergillus terreus (strain NIH 2624 / FGSC A1156) - Cytoplasm

1.C.119.1.4  Aegerolysin of 150 aas
Example: Aegerolysin of Microcystis aeruginosa
Substrates: molecule
Protein: I4HD18 - Aegerolysin Aa-Pri1 - Microcystis aeruginosa PCC 9807

1.C.119.1.5  Aegerolysin of 140 aas
Example: Aegerolysin of Metarhizium robertsii (Metarhizium anisopliae)
Substrates: molecule
Protein: MAA_00149 (E9EKK1) - Aegerolysin - Metarhizium robertsii (strain ARSEF 23 / ATCC MYA-3075)

1.C.119.1.6  Aegerolysin of 137 aas
Example: Aegerolysin of Vibrio mimicus
Substrates: molecule
Protein: M5N9T8 - Aegerolysin - Vibrio mimicus CAIM 602